Pathway: gluconeogenesis
Organism: Rhizobium meliloti (strain 1021) (Ensifer meliloti) (Sinorhizobium meliloti)

Class: Carbohydrate biosynthesis

Member: Fructose-1,6-bisphosphatase class 1, gene fbp (RB0195), UniProt Q9EXV4, EC 3.1.3.11
  beta-D-fructose 1,6-bisphosphate + H2O = beta-D-fructose 6-phosphate + phosphate [RHEA:11064]
  Cofactors: Mg(2+)
  Location: Cytoplasm
  Evidence for the pathway: by sequence model
Member: Phosphoenolpyruvate carboxykinase (ATP), gene pckA (R00045), UniProt P43085, EC 4.1.1.49
  oxaloacetate + ATP = phosphoenolpyruvate + ADP + CO2 [RHEA:18617]
  Cofactors: Mn(2+)
  Location: Cytoplasm
  Function: Involved in the gluconeogenesis. Catalyzes the conversion of oxaloacetate (OAA) to phosphoenolpyruvate (PEP) through direct phosphoryl transfer between the nucleoside triphosphate and OAA.
  Evidence for the pathway: by sequence model
Member: Glucose-6-phosphate isomerase, gene pgi (R00483), UniProt Q92SC4, EC 5.3.1.9
  alpha-D-glucose 6-phosphate = beta-D-fructose 6-phosphate [RHEA:11816]
  Location: Cytoplasm
  Evidence for the pathway: by sequence model
Member: Triosephosphate isomerase, gene tpiA (R01438), UniProt Q92QA1, EC 5.3.1.1
  D-glyceraldehyde 3-phosphate = dihydroxyacetone phosphate [RHEA:18585]
  Location: Cytoplasm
  Evidence for the pathway: by sequence model
